Organisms with evidence: Arabidopsis thaliana, Lotus corniculatus
Source: PlantCyc 17.0

Steps:
1. (-)-epigallocatechin + 2 NADP+ => delphinidin + 2 NADPH + 3 H+ (EC 1.3.1.77)
   enzyme: delphinidin reductase [Medicago truncatula], encoded by MtBAN
   enzyme: anthocyanidin reductase [Arabidopsis thaliana], encoded by AT1G61720; evidence: PMID 12376625, 12532018
2. (-)-epiafzelechin + 2 NADP+ => 3 H+ + pelargonidin + 2 NADPH (EC 1.3.1.77)
   enzyme: pelargonidin reductase [Medicago truncatula], encoded by MtBAN
   enzyme: pelargonidin reductase [Arabidopsis thaliana], encoded by AT1G61720; evidence: PMID 12376625, 12532018
3. (-)-epicatechin + 2 NADP+ => cyanidin + 2 NADPH + 3 H+ (EC 1.3.1.77)
   enzyme: cyanidin:NADP+ 4-oxidoreductase [Medicago truncatula], encoded by MtBAN
   enzyme: anthocyanidin reductase [Arabidopsis thaliana], encoded by AT1G61720; evidence: PMID 12376625, 12532018
   enzyme: anthocyanidin reductase [Lotus corniculatus], encoded by LcANR1

Genes (3): MtBAN, AT1G61720, LcANR1

This is the pathway 2,3-cis-flavanols biosynthesis

Identifier: PWY-6035
Pathway class: Flavonol Biosynthesis; Metabolic Clusters
Linked pathways: anthocyanin biosynthesis; delphinidin -> anthocyanin biosynthesis (delphinidin 3-O-glucoside)
Expected taxonomic range: Viridiplantae
References: PMID 21801362, 21462927, 18573371, 16806954, 12532018, 16137727, 11130659, 12224601, 18645020, 14733505, 11448533

Summary:
Flavonoids are highly diverse class of plant plant polyphenols (with about 9000 compounds have been identified so far [PMID 16137727] that impart much of the color and flavor of fruits and vegetables. They exhibit a wide range of biological functions in higher plants such as UV protection, flower coloration, and antimicrobial a activity [PMID 11130659]. They also exhibit antioxidant and anticancer properties [PMID 12224601] [PMID 18645020]. The flavan-3-ol also referred to as flavanols represent a classs of flavonoids. They are the building blocks of condensed tannins. They exhibit numerous potentially beneficial medicinal properties. They show antioxidant and free radical scavenging [PMID 14733505], anticarcinogenic [PMID 11448533] and cardioprotective properties. It has recently been shown that epicatechin present in dark chocolate has potential to promote cardiovascular health in humans Flavan-3-ols exist in two sterioisofoms namely 2,3-trans-flavan-3-ols and 2,3-cis-flavan-3-ols. Anthocyanidin reductase converts anthocyanidins to their corresponding 2,3-cis-flavan-3-ols.
